Pathway: riboflavin biosynthesis
Organism: Christiangramia forsetii (strain DSM 17595 / CGMCC 1.15422 / KT0803) (Gramella forsetii)

Class: Cofactor biosynthesis

Sub-pathway: riboflavin from 2-hydroxy-3-oxobutyl phosphate and 5-amino-6-(D-ribitylamino)uracil
Step 1 of 2: 6,7-dimethyl-8-ribityllumazine synthase, gene ribH (GFO_0795), UniProt A0LZH6, EC 2.5.1.78
  (2S)-2-hydroxy-3-oxobutyl phosphate + 5-amino-6-(D-ribitylamino)uracil = 6,7-dimethyl-8-(1-D-ribityl)lumazine + phosphate + 2 H2O + H(+) [RHEA:26152]
  Function: Catalyzes the formation of 6,7-dimethyl-8-ribityllumazine by condensation of 5-amino-6-(D-ribitylamino)uracil with 3,4-dihydroxy-2-butanone 4-phosphate. This is the penultimate step in the biosynthesis of riboflavin.
  Evidence for the pathway: by sequence model
